Organism: Homo sapiens
Source: UniProt location, location

Members (150):
ACP5, ADA, AGA, AKR1B10, ANK2, ANK3, ANKRD27, ARRDC3, ARSA, ARSB, ARSD, ARSG, ARSK, ASAH1, ATP6V1A, BACE1, C9orf72, CD1C, CD74, CHID1, CHIT1, CLN3, CPQ, CRYAB, CTBS, CTSA, CTSB, CTSC, CTSD, CTSF, CTSG, CTSH, CTSK, CTSL, CTSO, CTSS, CTSV, CTSZ, CXCR4, DNASE2, DNASE2B, DOC2A, DPP7, EPG5, FNBP1, FTH1, FUCA1, FUT10, FYCO1, GAA
GALC, GALNS, GGH, GLA, GLB1, GM2A, GNS, GRIN2B, GRN, GUSB, HAP1, HAS2, HCK, HEXA, HEXB, HYAL1, IDS, IDUA, IFI30, IFNAR1, IL1B, IL4I1, INSR, IRGQ, KCMF1, KLHL22, LAMTOR4, LAMTOR5, LDLR, LGMN, LIPA, LRRK2, MAN2B1, MANBA, MCRS1, MEAK7, MPO, NAAA, NAGA, NAGLU, NBR1, NEU1, NPC2, OCRL, PCSK9, PCYOX1, PDE1C, PIP4K2A, PLA2G10, PLA2G15
PLBD1, PLD4, PLEKHF1, PPT1, PPT2, PRCP, PRDX6, PSAP, RAB10, RAB27A, RAB3A, RAB7B, RAB8A, RAP2A, RB1CC1, RNASE2, RNASE6, RUBCN, RUFY3, RUFY4, SGSH, SHKBP1, SIAE, SLCO2A1, SMPD1, SNX16, SQSTM1, SULT1C2, TLR7, TLR9, TMEM25, TMEM79, TNFAIP3, TNFAIP8L2, TPP1, TRIM17, TRIM29, TRIP10, TRPM2, TRPV3, UBE2A, UNC13D, UNC93B1, UVRAG, VMA22, WDR45B, WDR48, WDR83, WWOX, ZNRF1

Category: Lysosome